Automatic matches of the figure's words to Homo sapiens gene names (unchecked): PRKG1, PRKAR1A, PRKAR1B, PRKAR2A, PRKAR2B, PRKACA, PRKACB, PRKACG, CREB1, CREB3, CREB5, CREB3L1, CREB3L2, CREB3L3, CREB3L4, CREM, ATF1, ATF2, MAPK8, MAPK9, MAPK10, EPHB2, MAPK1, MAPK3, MTOR, CDKL1, CDKL2, CDKL3, CDKL4, CDKL5, CDK3, CDK4, CDK5, CDK6, CDK7, CDK8, CDK9, CDK10, CDK11A, CDK11B, CDK12, CDK13, CDK14, CDK15, CDK16, CDK17, CDK18, CDK19, CDK20, CDK1, CDK2, RPS6KB1, RPS6KB2

Caption: Potential mechanisms by which 8-pCPT-cGMP improves the outcome of fatty partial liver transplantation. Fatty liver transplantation causes onset of mitochondrial permeability transition (MPT), which decreases ATP formation and causes release of cytochrome c, leading to necrosis and apoptosis. Mitochondrial injury and cell death in turn cause release of mitochondrial and other cellular damage-associated molecular pattern molecules (DAMPs), leading to inflammation which further amplifies liver injury. ATP acts both as an energy source supporting liver regeneration and also a modulator of liver regeneration signaling. For example, mammalian target of rapamycin (mTOR) and its downstream p70S6 kinase (p70S6K), the pathway that regulates protein synthesis necessary for cell proliferation and growth, are highly sensitive to perturbations of nutrient/energy supply. Moreover, activation of a number of growth factor receptors and kinases that are involved in cell proliferation (e.g., extracellular signal-regulated kinase [ERK], c-Jun-N-terminal kinase [JNK], etc.) also requires high energy molecules. Formation of cyclin/cyclin-dependent kinase (CDK) complexes is a convergent point of multiple upstream signaling to control cell proliferation. Therefore, ATP depletion from the MPT occurring in FPG suppresses liver regeneration. Previous studies show that both cGMP and cAMP analogs protect against the MPT in cultured hepatocytes after ischemia/reperfusion through activation of protein kinase A (PKA). 8-pCPT-cGMP, a cell permeable cGMP analog, activates PKA in hepatocytes and possibly PKG in other cell types to block MPT onset, thus attenuating cell death and improving liver regeneration. 8-pCPT-cGMP also enhances cell proliferation through activation of cAMP response element-binding protein (CREB).
Paper: 8-pCPT-cGMP prevents mitochondrial depolarization and improves the outcome of steatotic partial liver transplantation. Qinlong Liu, et al. Int J Physiol Pathophysiol Pharmacol. 2017;9(3):69-83. PMC5498880, F9
Pathway figure: Mechanisms by which 8-pCPT-cGMP improves the outcome of fatty partial liver transplantation
